 5-amino-6-(5-phospho-D-ribitylamino)uracil phosphatase (yigB, UniProt P0ADP0)

Organism: Escherichia coli K-12
Cofactors: Magnesium
EC: 3.1.3.-

Reactions catalysed:
5-Amino-6-(5'-phosphoribitylamino)uracil + Water => Phosphate + 5-Amino-6-ribitylamino uracil

Function:
Catalyzes the dephosphorylation of 5-amino-6-(5-phospho-D-ribitylamino)uracil, and thus could be involved in the riboflavin biosynthesis pathway (PubMed:24123841). Is also able to dephosphorylate flavin mononucleotide (FMN) and other phosphoric acid esters (PubMed:16990279) (PubMed:24123841). YigB is important for the formation of dormant persister cells (PubMed:18519731).